A biochemical reaction

[Equation]
CTP + RNA <=> Diphosphate + RNA

[Compounds]
  Diphosphate (C00013, H4P2O7)
  RNA (C00046, C10H18O13P2R2(C5H8O6PR)n)
  CTP (C00063, C9H16N3O14P3)

[Substrate-product pairs]
  RNA / CTP (RC02795)

The reaction described above: CTP:RNA cytidylyltransferase (DNA-directed)
KEGG reaction R00442
Also called: CTP:RNA cytidylyltransferase (RNA-directed)

[Enzymes]
  RNA-directed RNA polymerase (EC 2.7.7.48)
  DNA-directed RNA polymerase (EC 2.7.7.6)

[Comment]
  DNA-directed (ec 2.7.7.6)
  RNA-directed (ec 2.7.7.48)
